MNXR195828: acetyl-CoA:D-glucosamine-1-phosphate N-acetyltransferase

Reaction: acetyl-CoA + alpha-D-glucosamine 1-phosphate = N-acetyl-alpha-D-glucosamine 1-phosphate + H(+) + CoA
Mass and charge balanced.
EC numbers: 2.3.1.157 (glucosamine-1-phosphate N-acetyltransferase)

The same reaction in each source database:
- KEGG R05332 (acetyl-CoA:D-glucosamine-1-phosphate N-acetyltransferase): Acetyl-CoA + alpha-D-Glucosamine 1-phosphate <=> CoA + N-Acetyl-alpha-D-glucosamine 1-phosphate
- MetaCyc 2.3.1.157-RXN: acetyl-CoA + alpha-D-glucosamine 1-phosphate => N-acetyl-alpha-D-glucosamine 1-phosphate + coenzyme A + H+
- Rhea 13725: alpha-D-glucosamine 1-phosphate + acetyl-CoA = N-acetyl-alpha-D-glucosamine 1-phosphate + CoA + H(+)
- SABIO-RK 4940: Acetyl-CoA + D-Glucosamine 1-phosphate = Coenzyme A + N-Acetyl-D-glucosamine 1-phosphate
- ModelSEED rxn33581 (Acetyl-CoA:D-glucosamine-1-phosphate N-acetyltransferase; rxn872_p): Acetyl-CoA + D-Glucosamine1-phosphate = CoA + H+ + N-Acetyl-alpha-D-glucosamine 1-phosphate
- ModelSEED rxn33583 (Acetyl-CoA:D-glucosamine-1-phosphate N-acetyltransferase; rxn872_m): Acetyl-CoA + D-Glucosamine1-phosphate = CoA + H+ + N-Acetyl-alpha-D-glucosamine 1-phosphate
